An enzyme

[Reaction]
2,3-dihydroxy-3-methylbutanoate = 3-methyl-2-oxobutanoate + H2O

[Reactions in KEGG]
(R)-2,3-Dihydroxy-3-methylpentanoate <=> (S)-3-Methyl-2-oxopentanoic acid + H2O (R05070)
2,3-Dihydroxy-3-methylbutanoate <=> 3-Methyl-2-oxobutanoic acid + H2O (R01209)
(R)-2,3-Dihydroxy-3-methylbutanoate <=> 3-Methyl-2-oxobutanoic acid + H2O (R04441)

[Substrates]
2,3-dihydroxy-3-methylbutanoate

[Products]
3-methyl-2-oxobutanoate; H2O

[Pathways]
Valine, leucine and isoleucine biosynthesis (map00290)
Pantothenate and CoA biosynthesis (map00770)
Metabolic pathways (map01100)
Biosynthesis of secondary metabolites (map01110)

Name of this enzyme: dihydroxy-acid dehydratase
EC 4.2.1.9
Class: Lyases > Carbon-oxygen lyases > Hydro-lyases
Systematic name: 2,3-dihydroxy-3-methylbutanoate hydro-lyase (3-methyl-2-oxobutanoate-forming)
Also called: acetohydroxyacid dehydratase; alpha,beta-dihydroxyacid dehydratase; 2,3-dihydroxyisovalerate dehydratase; alpha,beta-dihydroxyisovalerate dehydratase; dihydroxy acid dehydrase; DHAD; 2,3-dihydroxy-acid hydro-lyase

[Orthologs]
dihydroxy-acid dehydratase (ilvD, K01687): budding yeast ILV3; Arabidopsis AT3G23940; E. coli ilvD

[History]
EC 4.2.1.9 created 1961

[References]
KANAMORI M and WIXOM RL. Studies in valine biosynthesis. V. Characteristics of the purified dihydroxyacid  dehydratase from spinach leaves. J Biol Chem 238:998-1005 (1963) PMID:13962154
MYERS JW. Dihydroxy acid dehydrase: an enzyme involved in the biosynthesis of isoleucine and valine. J Biol Chem 236:1414-8 (1961) PMID:13727223
